# C1x-C2x:*-*:C1x+C1x-C1x+C2x; C1x-C2x:*-*:C1x+C1z-C2x+C1z
KEGG reaction class RC01597 (atom-type changes at the reaction centre, the different atoms and the matched atoms)

Substrate-product pairs
  Gibberellin A20 / Gibberellin A5
  Gibberellin A9 / 2,3-Dehydro-gibberellin A9

Reactions
  Gibberellin A20 <=> Gibberellin A5 (R06346)
  Gibberellin A9 <=> 2,3-Dehydro-gibberellin A9 (R06349)

Pathways
  Diterpenoid biosynthesis (rn00904)
  Biosynthesis of secondary metabolites (rn01110)
